Kinetic measurements of one enzymatic reaction
Aeromonas hydrophila: beta-lactamase (EC 3.5.2.6).
  forward direction; rate law Michaelis-Menten; recombinant; pH 6.5, 30 °C; kcat 440 s^-1, Km(Meropenem) 0.00025 ± 5e-06 M, kcat/Km(Meropenem) 1.75e+06 M^-1 s^-1
Aeromonas sobria: beta-lactamase (EC 3.5.2.6). Source: Biochemical characterization of the carbapenem-hydrolyzing beta-lactamase AsbM1 from Aeromonas sobria AER 14M: a member of a novel subgroup of metallo-beta-lactamases (PMID 8998985).
  forward direction; pH 7.2, 25 °C; kcat 220 s^-1, Km(Meropenem) 0.00063 M, kcat/Km(Meropenem) 3.5e+05 M^-1 s^-1
Bacillus cereus: beta-lactamase (EC 3.5.2.6), P14488. Source: Kinetic analysis of extension of substrate specificity with Xanthomonas maltophilia, Aeromonas hydrophila, and Bacillus cereus metallo-beta-lactamases (PMID 7695305).
  forward direction; rate law Michaelis-Menten; recombinant; pH 6.5, 30 °C; kcat/Km(Meropenem) 1.45e+06 M^-1 s^-1, kcat 580 s^-1, Km(Meropenem) 0.0004 ± 2e-05 M
Enterobacter cloacae: beta-lactamase (EC 3.5.2.6), nmcA (P52663). Source: A kinetic study of NMC-A beta-lactamase, an Ambler class A carbapenemase also hydrolyzing cephamycins (PMID 8807798).
  forward direction; recombinant; pH 7, 37 °C; kcat/Km(Meropenem) 2.75 M^-1 s^-1, kcat 12 s^-1, Km(Meropenem) 4.35e-06 M
Escherichia coli: beta-lactamase (EC 3.5.2.6), blaCTX-M-14 (Q9L5C7). Source: Biochemical characterisation of the CTX-M-14 beta-lactamase (PMID 17207608).
  forward direction; rate law Michaelis-Menten; recombinant; pH 7, 30 °C; kcat/Km(Meropenem) 7e+04 ± 4000 M^-1 s^-1, kcat 0.007 ± 0.001 s^-1, Km(Meropenem) 1.1e-07 ± 1e-08 M
Fluoribacter gormanii: beta-lactamase (EC 3.5.2.6), blaFEZ-1 (Q9K578). Source: Probing the specificity of the subclass B3 FEZ-1 metallo-beta-lactamase by site-directed mutagenesis (PMID 15159411).
  forward direction; cofactor Zn2+; rate law Michaelis-Menten; recombinant; pH 6, 30 °C; concentration(Zn2+) 4e-07 M, kcat 45 s^-1, Km(Meropenem) 8.5e-05 M, kcat/Km(Meropenem) 5e+05 M^-1 s^-1
  forward direction; cofactor Zn2+
Klebsiella pneumoniae: beta-lactamase (EC 3.5.2.6).
  forward direction; rate law Michaelis-Menten; recombinant; pH 7, 30 °C; kcat 263.9 ± 0.0721 s^-1, kcat/Km(Meropenem) 7.733e+06 ± 1.78e+04 M^-1 s^-1, Km(Meropenem) 4.442e-05 ± 3.621e-06 M
Mycobacterium tuberculosis: beta-lactamase (EC 3.5.2.6), blaC (P9WKD3). Source: Irreversible inhibition of the Mycobacterium tuberculosis beta-lactamase by clavulanate (PMID 17915954).
  forward direction; rate law Michaelis-Menten; recombinant; concentration(unknown compound) 1.7e-09 to 3e-07 M, kcat/Km(Meropenem) 383.3 ± 83.33 M^-1 s^-1, kcat 0.001333 ± 0.0001667 s^-1, Km(Meropenem) 3.4e-06 ± 7e-07 M
Pseudomonas aeruginosa: beta-lactamase (EC 3.5.2.6), blaVIM-13 (Q2HY42). Source: Characterization of the new metallo-beta-lactamase VIM-13 and its integron-borne gene from a Pseudomonas aeruginosa clinical isolate in Spain (PMID 18644957).
  forward direction; cofactor Zn2+; rate law Michaelis-Menten; recombinant; pH 7.5, 25 °C; kcat 9 ± 1.5 s^-1, concentration(Zn2+) 5e-05 M, Km(Meropenem) 1.55e-05 ± 2.3e-06 M, kcat/Km(Meropenem) 5.92e+05 M^-1 s^-1
Pseudomonas aeruginosa: beta-lactamase (EC 3.5.2.6), blaVIM (Q9XAY4). Source: Characterization of the new metallo-beta-lactamase VIM-13 and its integron-borne gene from a Pseudomonas aeruginosa clinical isolate in Spain (PMID 18644957).
  forward direction; cofactor Zn2+; rate law Michaelis-Menten; recombinant; pH 7.5, 25 °C; kcat/Km(Meropenem) 2.8e+05 M^-1 s^-1, kcat 20 ± 0.2 s^-1, Km(Meropenem) 7.2e-05 ± 7.7e-06 M, concentration(Zn2+) 5e-05 M
Pseudomonas putida: beta-lactamase (EC 3.5.2.6), blaVIM-6 (Q8GCU7). Source: Characterisation of the metallo-beta-lactamase VIM-6 and its genetic support (PMID 18757180).
  forward direction; rate law Michaelis-Menten; recombinant; 30 °C; kcat/Km(Meropenem) 5e+06 M^-1 s^-1, kcat 40 s^-1, Km(Meropenem) 8e-06 M
Serratia marcescens: beta-lactamase (EC 3.5.2.6), P52699. Source: Molecular characterization of an enterobacterial metallo beta-lactamase found in a clinical isolate of Serratia marcescens that shows imipenem resistance (PMID 8141584).
  forward direction; cofactor Zn2+; rate law Michaelis-Menten; recombinant; pH 7, 30 °C; concentration(Zn2+) 0.0001 M, Km(Meropenem) 7.4e-07 M
Shewanella algae: beta-lactamase (EC 3.5.2.6), blaOXA-55 (Q6VCW0). Source: Genetic and biochemical characterization of a chromosome-encoded carbapenem-hydrolyzing ambler class D beta-lactamase from Shewanella algae (PMID 15105119).
  forward direction; recombinant; pH 7, 30 °C; Km(Meropenem) 0.0005 M, kcat 0.05 s^-1, kcat/Km(Meropenem) 100 M^-1 s^-1
Shewanella livingstonensis: beta-lactamase (EC 3.5.2.6), bla (Q53BU1). Source: Genetic and biochemical characterization of the chromosome-encoded class B beta-lactamases from Shewanella livingstonensis (SLB-1) and Shewanella frigidimarina (SFB-1) (PMID 15772146).
  forward direction; rate law Michaelis-Menten; recombinant; pH 7, 30 °C; Km(Meropenem) 4.3e-05 M
Stenotrophomonas maltophilia: beta-lactamase (EC 3.5.2.6).
  forward direction; rate law Michaelis-Menten; recombinant; pH 7, 25 °C; concentration(Meropenem) 1.5e-06 to 0.00015 M, Km(Meropenem) 1.5e-05 ± 4e-06 M, kcat/Km(Meropenem) 1e+07 M^-1 s^-1, kcat 157 ± 9 s^-1
  forward direction; rate law Michaelis-Menten; pH 6.5, 30 °C; concentration(Nitrocefin) 0.0002 M, kcat/Km(Meropenem) 4.5e+06 M^-1 s^-1, Km(Meropenem) 1e-05 ± 1e-06 M, kcat 45 s^-1
Stenotrophomonas maltophilia: beta-lactamase (EC 3.5.2.6), P52700. Source: Probing substrate binding to metallo-beta-lactamase L1 from Stenotrophomonas maltophilia by using site-directed mutagenesis (PMID 11876827).
  forward direction; rate law Michaelis-Menten; recombinant; pH 7, 25 °C; Km(Meropenem) 1.5e-05 ± 4e-06 M, concentration(Meropenem) 1.5e-06 to 0.00015 M, kcat 157 ± 9 s^-1, kcat/Km(Meropenem) 1e+07 M^-1 s^-1
  forward direction
Stenotrophomonas maltophilia: beta-lactamase (EC 3.5.2.6), P52700. Source: Probing the dynamics of a mobile loop above the active site of L1, a metallo-beta-lactamase from Stenotrophomonas maltophilia, via site-directed mutagenesis and stopped-flow fluorescence spectroscopy (PMID 15271998).
  forward direction; recombinant; pH 7, 25 °C; kcat 157 ± 9 s^-1, Km(Meropenem) 1.5e-05 ± 4e-06 M
  forward direction

Reaction: H2O + Meropenem <-> Substituted beta-amino acid (SABIO-RK)